Category: Solute carrier family 59
Organism: Homo sapiens
Source: HGNC, mainclass

Members (3):
MFSD12, MFSD2A, MFSD2B